A biochemical reaction

## Equation
Indan-1-ol + NAD+ <=> Indanone + NADH + H+

## Compounds
* NAD+ (C00003, C21H28N7O14P2)
* NADH (C00004, C21H29N7O14P2)
* H+ (C00080, H)
* Indanone (C01504, C9H8O)
* Indan-1-ol (C01710, C9H10O)

## Substrate-product pairs
* NAD+ / NADH (RC00001)
* Indanone / Indan-1-ol (RC00234)

The reaction described above: indan-1-ol:NAD+ 1-oxidoreductase
KEGG reaction R03582

## Enzymes
* indanol dehydrogenase (EC 1.1.1.112)

## Comment
* NADP+ (see R03583)

## Cross-references
* RHEA: 16320
